Quinidinone
KEGG compound C16728

## Properties
- Formula: C20H22N2O2
- Exact mass: 322.1681
- Mol weight: 322.40

## Reactions
- Quinidinone + NADPH + H+ <=> Quinidine + NADP+ (R08494)
- Corynantheal <=> Quinidinone (R08497)
- Quinidinone + NADPH + H+ <=> Quinine + NADP+ (R08562)

## Pathways
- Biosynthesis of alkaloids derived from shikimate pathway (map01063)

## Cross-references
- CAS: 14528-53-1
- PubChem: 96023252
- ChEBI: 182513 80688
- NIKKAJI: J2.805.451C
